Organism: Homo sapiens
Source: UniProt family, family

Members (41):
AKTIP, CDC34, TSG101, UBE2A, UBE2B, UBE2C, UBE2D1, UBE2D2, UBE2D3, UBE2D4, UBE2DNL, UBE2E1, UBE2E2, UBE2E3, UBE2F, UBE2G1, UBE2G2, UBE2H, UBE2I, UBE2J1, UBE2J2, UBE2K, UBE2L3, UBE2L5, UBE2L6, UBE2M, UBE2N, UBE2NL, UBE2O, UBE2Q1, UBE2Q2, UBE2QL1, UBE2R2, UBE2S, UBE2T, UBE2U, UBE2V1, UBE2V2, UBE2W, UBE2Z, UFC1

Category: Ubiquitin-conjugating enzyme